Organism: Mus musculus
Source: miRTarBase
Content: experimentally tested microRNA to target interactions; genes are those of the organism named

Weak evidence from HITS-CLIP聽, PMID 24038734 (2):
Map1b Ptbp1

microRNA: hsa-miR-4494
